AMP biosynthesis via salvage pathway in Drosophila melanogaster (Fruit fly)

Class: Purine metabolism

Sub-pathway: AMP from adenine
Step 1 of 1: Adenine phosphoribosyltransferase, gene Aprt, UniProt P12426, EC 2.4.2.7
  AMP + diphosphate = 5-phospho-alpha-D-ribose 1-diphosphate + adenine [RHEA:16609]
  Location: Cytoplasm
  Function: Catalyzes a salvage reaction resulting in the formation of AMP, that is energically less costly than de novo synthesis.
